Pathway: atrazine degradation
Organism: Enterobacter cloacae

Class: Xenobiotic degradation

Sub-pathway: biuret from cyanurate
Step 1 of 1: Cyanuric acid amidohydrolase, gene trzD, UniProt P0A3V4, EC 3.5.2.15
  cyanurate + H2O = 1-carboxybiuret + H(+) [RHEA:70363]
  Regulation: Inhibited by barbituric acid.
  Evidence for the pathway: by sequence model
